N-acetyl-S--(1,2,3,4,4-pentachlorobutadienyl)cysteine sulfoxide
Homo sapiens, Comparative Toxicogenomics Database, MeSH C114289

Interactions in context:
- CYP3A4 protein results in increased abundance of N-acetyl-S--(1,2,3,4,4-pentachlorobutadienyl)cysteine sulfoxide (PMID 8555406)
- CYP3A5 protein results in increased abundance of N-acetyl-S--(1,2,3,4,4-pentachlorobutadienyl)cysteine sulfoxide (PMID 8555406)
